potassium chromate(VI) (part 4 of 10)
Homo sapiens, Comparative Toxicogenomics Database, MeSH C027373

- [potassium chromate(VI) co-treated with epigallocatechin gallate] results in decreased expression of EFNA1 mRNA (PMID 22079256)
- [potassium chromate(VI) co-treated with epigallocatechin gallate] results in decreased expression of EFNA4 mRNA (PMID 22079256)
- [potassium chromate(VI) co-treated with epigallocatechin gallate] results in decreased expression of EFNA5 mRNA (PMID 22079256)
- [potassium chromate(VI) co-treated with epigallocatechin gallate] results in increased expression of EFNB2 mRNA (PMID 22079256)
- [potassium chromate(VI) co-treated with epigallocatechin gallate] results in decreased expression of EFR3A mRNA (PMID 22079256)
- [potassium chromate(VI) co-treated with epigallocatechin gallate] results in decreased expression of EFR3B mRNA (PMID 22079256)
- [potassium chromate(VI) co-treated with epigallocatechin gallate] results in decreased expression of EGFR mRNA (PMID 22079256)
- [potassium chromate(VI) results in increased abundance of Chromates] which results in increased phosphorylation of EGFR protein (PMID 32006662)
- epigallocatechin gallate inhibits the reaction [potassium chromate(VI) results in increased expression of EGR1 mRNA] (PMID 22079256)
- [potassium chromate(VI) co-treated with epigallocatechin gallate] results in increased expression of EGR1 mRNA (PMID 22079256)
- [potassium chromate(VI) co-treated with epigallocatechin gallate] results in decreased expression of EHBP1 mRNA (PMID 22079256)
- [potassium chromate(VI) co-treated with epigallocatechin gallate] results in decreased expression of EHHADH mRNA (PMID 22079256)
- [potassium chromate(VI) co-treated with epigallocatechin gallate] results in decreased expression of EHMT1 mRNA (PMID 22079256)
- [potassium chromate(VI) co-treated with epigallocatechin gallate] results in decreased expression of EIF2AK4 mRNA (PMID 22079256)
- [potassium chromate(VI) co-treated with epigallocatechin gallate] results in increased expression of EIF2S3 mRNA (PMID 22079256)
- [potassium chromate(VI) co-treated with epigallocatechin gallate] results in increased expression of EIF4A2 mRNA (PMID 22079256)
- [potassium chromate(VI) co-treated with epigallocatechin gallate] results in increased expression of EIF4B mRNA (PMID 22079256)
- [potassium chromate(VI) co-treated with epigallocatechin gallate] results in decreased expression of EIPR1 mRNA (PMID 22079256)
- [potassium chromate(VI) co-treated with epigallocatechin gallate] results in decreased expression of ELAC1 mRNA (PMID 22079256)
- [potassium chromate(VI) co-treated with epigallocatechin gallate] results in decreased expression of ELAVL2 mRNA (PMID 22079256)
- [potassium chromate(VI) co-treated with epigallocatechin gallate] results in decreased expression of ELF1 mRNA (PMID 22079256)
- [potassium chromate(VI) co-treated with epigallocatechin gallate] results in increased expression of ELK1 mRNA (PMID 22079256)
- [potassium chromate(VI) co-treated with epigallocatechin gallate] results in decreased expression of ELL2 mRNA (PMID 22079256)
- [potassium chromate(VI) co-treated with epigallocatechin gallate] results in increased expression of ELOF1 mRNA (PMID 22079256)
- [potassium chromate(VI) co-treated with epigallocatechin gallate] results in decreased expression of ELOVL1 mRNA (PMID 22079256)
- [potassium chromate(VI) co-treated with epigallocatechin gallate] results in decreased expression of ELOVL2 mRNA (PMID 22079256)
- [potassium chromate(VI) co-treated with epigallocatechin gallate] results in decreased expression of ELP4 mRNA (PMID 22079256)
- [potassium chromate(VI) co-treated with epigallocatechin gallate] results in decreased expression of EMC2 mRNA (PMID 22079256)
- [potassium chromate(VI) co-treated with epigallocatechin gallate] results in increased expression of EMD mRNA (PMID 22079256)
- [potassium chromate(VI) co-treated with epigallocatechin gallate] results in decreased expression of EMG1 mRNA (PMID 22079256)
- [potassium chromate(VI) co-treated with epigallocatechin gallate] results in decreased expression of EML4 mRNA (PMID 22079256)
- [potassium chromate(VI) co-treated with epigallocatechin gallate] results in increased expression of EPB41L4A-AS1 mRNA (PMID 22079256)
- [potassium chromate(VI) co-treated with epigallocatechin gallate] results in decreased expression of EPB41L4B mRNA (PMID 22079256)
- [potassium chromate(VI) co-treated with epigallocatechin gallate] results in decreased expression of EPG5 mRNA (PMID 22079256)
- [potassium chromate(VI) co-treated with epigallocatechin gallate] results in decreased expression of EPHA4 mRNA (PMID 22079256)
- [potassium chromate(VI) co-treated with epigallocatechin gallate] results in increased expression of EPM2AIP1 mRNA (PMID 22079256)
- [potassium chromate(VI) co-treated with epigallocatechin gallate] results in decreased expression of EPN2 mRNA (PMID 22079256)
- [potassium chromate(VI) co-treated with epigallocatechin gallate] results in decreased expression of EPS8 mRNA (PMID 22079256)
- [potassium chromate(VI) co-treated with epigallocatechin gallate] results in decreased expression of EPSTI1 mRNA (PMID 22079256)
- [potassium chromate(VI) co-treated with epigallocatechin gallate] results in decreased expression of ERC1 mRNA (PMID 22079256)
- epigallocatechin gallate inhibits the reaction [potassium chromate(VI) results in decreased expression of ERCC4 mRNA] (PMID 22079256)
- [potassium chromate(VI) co-treated with epigallocatechin gallate] results in decreased expression of ERCC4 mRNA (PMID 22079256)
- [potassium chromate(VI) co-treated with epigallocatechin gallate] results in decreased expression of ERCC6L2 mRNA (PMID 22079256)
- [potassium chromate(VI) co-treated with epigallocatechin gallate] results in decreased expression of ERGIC2 mRNA (PMID 22079256)
- [potassium chromate(VI) co-treated with epigallocatechin gallate] results in decreased expression of ERICH1 mRNA (PMID 22079256)
- [potassium chromate(VI) co-treated with epigallocatechin gallate] results in decreased expression of ERLEC1 mRNA (PMID 22079256)
- [potassium chromate(VI) co-treated with epigallocatechin gallate] results in decreased expression of ERMARD mRNA (PMID 22079256)
- [potassium chromate(VI) co-treated with epigallocatechin gallate] results in increased expression of ERP29 mRNA (PMID 22079256)
- [potassium chromate(VI) co-treated with epigallocatechin gallate] results in increased expression of ERRFI1 mRNA (PMID 22079256)
- [potassium chromate(VI) co-treated with epigallocatechin gallate] results in decreased expression of ESD mRNA (PMID 22079256)
- [potassium chromate(VI) co-treated with epigallocatechin gallate] results in increased expression of ESPNP mRNA (PMID 22079256)
- [potassium chromate(VI) co-treated with epigallocatechin gallate] results in decreased expression of ETAA1 mRNA (PMID 22079256)
- [potassium chromate(VI) co-treated with epigallocatechin gallate] results in decreased expression of ETFRF1 mRNA (PMID 22079256)
- [potassium chromate(VI) co-treated with epigallocatechin gallate] results in increased expression of ETV3 mRNA (PMID 22079256)
- [potassium chromate(VI) co-treated with epigallocatechin gallate] results in increased expression of ETV5 mRNA (PMID 22079256)
- [potassium chromate(VI) co-treated with epigallocatechin gallate] results in decreased expression of ETV6 mRNA (PMID 22079256)
- [potassium chromate(VI) co-treated with epigallocatechin gallate] results in decreased expression of EXOC1 mRNA (PMID 22079256)
- [potassium chromate(VI) co-treated with epigallocatechin gallate] results in decreased expression of EXOC2 mRNA (PMID 22079256)
- [potassium chromate(VI) co-treated with epigallocatechin gallate] results in decreased expression of EXOC4 mRNA (PMID 22079256)
- [potassium chromate(VI) co-treated with epigallocatechin gallate] results in decreased expression of EXOC6 mRNA (PMID 22079256)
- [potassium chromate(VI) co-treated with epigallocatechin gallate] results in decreased expression of EXPH5 mRNA (PMID 22079256)
- [potassium chromate(VI) co-treated with epigallocatechin gallate] results in decreased expression of EYA2 mRNA (PMID 22079256)
- [potassium chromate(VI) co-treated with epigallocatechin gallate] results in decreased expression of FADD mRNA (PMID 22079256)
- [potassium chromate(VI) co-treated with epigallocatechin gallate] results in decreased expression of FADS3 mRNA (PMID 22079256)
- [potassium chromate(VI) co-treated with epigallocatechin gallate] results in decreased expression of FAIM mRNA (PMID 22079256)
- [potassium chromate(VI) co-treated with epigallocatechin gallate] results in decreased expression of FAM110B mRNA (PMID 22079256)
- [potassium chromate(VI) co-treated with epigallocatechin gallate] results in decreased expression of FAM114A1 mRNA (PMID 22079256)
- [potassium chromate(VI) co-treated with epigallocatechin gallate] results in decreased expression of FAM118B mRNA (PMID 22079256)
- [potassium chromate(VI) co-treated with epigallocatechin gallate] results in increased expression of FAM162A mRNA (PMID 22079256)
- [potassium chromate(VI) co-treated with epigallocatechin gallate] results in increased expression of FAM177B mRNA (PMID 22079256)
- [potassium chromate(VI) co-treated with epigallocatechin gallate] results in decreased expression of FAM3C mRNA (PMID 22079256)
- [potassium chromate(VI) co-treated with epigallocatechin gallate] results in decreased expression of FAM50B mRNA (PMID 22079256)
- [potassium chromate(VI) co-treated with epigallocatechin gallate] results in decreased expression of FAM76A mRNA (PMID 22079256)
- [potassium chromate(VI) co-treated with epigallocatechin gallate] results in decreased expression of FAN1 mRNA (PMID 22079256)
- [potassium chromate(VI) co-treated with epigallocatechin gallate] results in decreased expression of FANCC mRNA (PMID 22079256)
- [potassium chromate(VI) co-treated with epigallocatechin gallate] results in decreased expression of FANCM mRNA (PMID 22079256)
- [potassium chromate(VI) co-treated with epigallocatechin gallate] results in decreased expression of FAR2 mRNA (PMID 22079256)
- [potassium chromate(VI) co-treated with epigallocatechin gallate] results in decreased expression of FARS2 mRNA (PMID 22079256)
- [potassium chromate(VI) co-treated with epigallocatechin gallate] results in decreased expression of FASTKD1 mRNA (PMID 22079256)
- [potassium chromate(VI) co-treated with epigallocatechin gallate] results in decreased expression of FASTKD2 mRNA (PMID 22079256)
- [potassium chromate(VI) co-treated with epigallocatechin gallate] results in decreased expression of FAT1 mRNA (PMID 22079256)
- [potassium chromate(VI) co-treated with epigallocatechin gallate] results in decreased expression of FAT4 mRNA (PMID 22079256)
- [potassium chromate(VI) co-treated with epigallocatechin gallate] results in decreased expression of FBH1 mRNA (PMID 22079256)
- [potassium chromate(VI) co-treated with epigallocatechin gallate] results in decreased expression of FBN1 mRNA (PMID 22079256)
- [potassium chromate(VI) co-treated with epigallocatechin gallate] results in increased expression of FBXL12 mRNA (PMID 22079256)
- [potassium chromate(VI) co-treated with epigallocatechin gallate] results in decreased expression of FBXL2 mRNA (PMID 22079256)
- [potassium chromate(VI) co-treated with epigallocatechin gallate] results in decreased expression of FBXL4 mRNA (PMID 22079256)
- [potassium chromate(VI) co-treated with epigallocatechin gallate] results in decreased expression of FBXL5 mRNA (PMID 22079256)
- [potassium chromate(VI) co-treated with epigallocatechin gallate] results in decreased expression of FBXL7 mRNA (PMID 22079256)
- [potassium chromate(VI) co-treated with epigallocatechin gallate] results in decreased expression of FBXO48 mRNA (PMID 22079256)
- [potassium chromate(VI) co-treated with epigallocatechin gallate] results in decreased expression of FCHO2 mRNA (PMID 22079256)
- [potassium chromate(VI) co-treated with epigallocatechin gallate] results in decreased expression of FCHSD2 mRNA (PMID 22079256)
- [potassium chromate(VI) co-treated with epigallocatechin gallate] results in increased expression of FEM1A mRNA (PMID 22079256)
- [potassium chromate(VI) co-treated with epigallocatechin gallate] results in increased expression of FEM1C mRNA (PMID 22079256)
- [potassium chromate(VI) co-treated with epigallocatechin gallate] results in decreased expression of FER mRNA (PMID 22079256)
- [potassium chromate(VI) co-treated with epigallocatechin gallate] results in decreased expression of FERMT2 mRNA (PMID 22079256)
- [potassium chromate(VI) co-treated with epigallocatechin gallate] results in decreased expression of FGD6 mRNA (PMID 22079256)
- [potassium chromate(VI) co-treated with epigallocatechin gallate] results in decreased expression of FGF12 mRNA (PMID 22079256)
- [potassium chromate(VI) co-treated with epigallocatechin gallate] results in increased expression of FGF18 mRNA (PMID 22079256)
- [potassium chromate(VI) co-treated with epigallocatechin gallate] results in decreased expression of FGF2 mRNA (PMID 22079256)
- [potassium chromate(VI) co-treated with epigallocatechin gallate] results in decreased expression of FIRRM mRNA (PMID 22079256)
- [potassium chromate(VI) co-treated with epigallocatechin gallate] results in increased expression of FKBP10 mRNA (PMID 22079256)
- [potassium chromate(VI) co-treated with epigallocatechin gallate] results in increased expression of FKBP9 mRNA (PMID 22079256)
- [potassium chromate(VI) co-treated with epigallocatechin gallate] results in decreased expression of FLRT2 mRNA (PMID 22079256)
- [potassium chromate(VI) co-treated with epigallocatechin gallate] results in decreased expression of FMNL2 mRNA (PMID 22079256)
- [potassium chromate(VI) co-treated with epigallocatechin gallate] results in decreased expression of FNBP1L mRNA (PMID 22079256)
- [potassium chromate(VI) co-treated with epigallocatechin gallate] results in decreased expression of FNDC3A mRNA (PMID 22079256)
- [potassium chromate(VI) co-treated with epigallocatechin gallate] results in decreased expression of FNDC3B mRNA (PMID 22079256)
- [potassium chromate(VI) co-treated with epigallocatechin gallate] results in increased expression of FNDC7 mRNA (PMID 22079256)
- [potassium chromate(VI) co-treated with epigallocatechin gallate] results in decreased expression of FOCAD mRNA (PMID 22079256)
- [potassium chromate(VI) co-treated with epigallocatechin gallate] results in increased expression of FOS mRNA (PMID 22079256)
- [potassium chromate(VI) co-treated with epigallocatechin gallate] results in increased expression of FOSB mRNA (PMID 22079256)
- [potassium chromate(VI) co-treated with epigallocatechin gallate] results in decreased expression of FOXP1 mRNA (PMID 22079256)
- [potassium chromate(VI) co-treated with epigallocatechin gallate] results in decreased expression of FRMD6 mRNA (PMID 22079256)
- [potassium chromate(VI) co-treated with epigallocatechin gallate] results in increased expression of FRS2 mRNA (PMID 22079256)
- [potassium chromate(VI) co-treated with epigallocatechin gallate] results in decreased expression of FRY mRNA (PMID 22079256)
- [potassium chromate(VI) co-treated with epigallocatechin gallate] results in decreased expression of FRYL mRNA (PMID 22079256)
- [potassium chromate(VI) co-treated with epigallocatechin gallate] results in increased expression of FUCA2 mRNA (PMID 22079256)
- [potassium chromate(VI) co-treated with epigallocatechin gallate] results in decreased expression of FUT8 mRNA (PMID 22079256)
- [potassium chromate(VI) co-treated with epigallocatechin gallate] results in decreased expression of FXN mRNA (PMID 22079256)
- [potassium chromate(VI) co-treated with epigallocatechin gallate] results in increased expression of FXYD5 mRNA (PMID 22079256)
- [potassium chromate(VI) co-treated with epigallocatechin gallate] results in decreased expression of FYN mRNA (PMID 22079256)
- [potassium chromate(VI) co-treated with epigallocatechin gallate] results in increased expression of FZD1 mRNA (PMID 22079256)
- [potassium chromate(VI) co-treated with epigallocatechin gallate] results in decreased expression of FZD2 mRNA (PMID 22079256)
- [potassium chromate(VI) co-treated with epigallocatechin gallate] results in decreased expression of G2E3 mRNA (PMID 22079256)
- [potassium chromate(VI) co-treated with epigallocatechin gallate] results in increased expression of GAA mRNA (PMID 22079256)
- [potassium chromate(VI) co-treated with epigallocatechin gallate] results in decreased expression of GAB1 mRNA (PMID 22079256)
- [potassium chromate(VI) co-treated with epigallocatechin gallate] results in decreased expression of GAB2 mRNA (PMID 22079256)
- [potassium chromate(VI) co-treated with epigallocatechin gallate] results in decreased expression of GABRE mRNA (PMID 22079256)
- epigallocatechin gallate inhibits the reaction [potassium chromate(VI) results in increased expression of GADD45A mRNA] (PMID 22079256)
- [potassium chromate(VI) co-treated with epigallocatechin gallate] results in increased expression of GADD45A mRNA (PMID 22079256)
- [potassium chromate(VI) co-treated with epigallocatechin gallate] results in increased expression of GAL mRNA (PMID 22079256)
- [potassium chromate(VI) co-treated with epigallocatechin gallate] results in decreased expression of GALM mRNA (PMID 22079256)
- [potassium chromate(VI) co-treated with epigallocatechin gallate] results in decreased expression of GALNT1 mRNA (PMID 22079256)
- [potassium chromate(VI) co-treated with epigallocatechin gallate] results in decreased expression of GASK1B mRNA (PMID 22079256)
- [potassium chromate(VI) co-treated with epigallocatechin gallate] results in decreased expression of GATB mRNA (PMID 22079256)
- [potassium chromate(VI) co-treated with epigallocatechin gallate] results in decreased expression of GBE1 mRNA (PMID 22079256)
- [potassium chromate(VI) co-treated with epigallocatechin gallate] results in decreased expression of GBP2 mRNA (PMID 22079256)
- [potassium chromate(VI) co-treated with epigallocatechin gallate] results in decreased expression of GBP3 mRNA (PMID 22079256)
- [potassium chromate(VI) co-treated with epigallocatechin gallate] results in decreased expression of GBP4 mRNA (PMID 22079256)
- [potassium chromate(VI) co-treated with epigallocatechin gallate] results in decreased expression of GCA mRNA (PMID 22079256)
- [potassium chromate(VI) co-treated with epigallocatechin gallate] results in increased expression of GCC1 mRNA (PMID 22079256)
- [potassium chromate(VI) co-treated with epigallocatechin gallate] results in decreased expression of GCNT1 mRNA (PMID 22079256)
- [potassium chromate(VI) co-treated with epigallocatechin gallate] results in decreased expression of GCNT2 mRNA (PMID 22079256)
- [potassium chromate(VI) co-treated with epigallocatechin gallate] results in increased expression of GDF9 mRNA (PMID 22079256)
- [potassium chromate(VI) co-treated with epigallocatechin gallate] results in decreased expression of GDPD1 mRNA (PMID 22079256)
- [potassium chromate(VI) co-treated with epigallocatechin gallate] results in decreased expression of GEMIN6 mRNA (PMID 22079256)
- [potassium chromate(VI) co-treated with epigallocatechin gallate] results in decreased expression of GFPT2 mRNA (PMID 22079256)
- [potassium chromate(VI) co-treated with epigallocatechin gallate] results in decreased expression of GIGYF2 mRNA (PMID 22079256)
- [potassium chromate(VI) co-treated with epigallocatechin gallate] results in decreased expression of GIN1 mRNA (PMID 22079256)
- [potassium chromate(VI) co-treated with epigallocatechin gallate] results in decreased expression of GINS1 mRNA (PMID 22079256)
- [potassium chromate(VI) co-treated with epigallocatechin gallate] results in decreased expression of GIT2 mRNA (PMID 22079256)
- [potassium chromate(VI) co-treated with epigallocatechin gallate] results in decreased expression of GLCCI1 mRNA (PMID 22079256)
- [potassium chromate(VI) co-treated with epigallocatechin gallate] results in decreased expression of GLI2 mRNA (PMID 22079256)
- [potassium chromate(VI) co-treated with epigallocatechin gallate] results in decreased expression of GLI3 mRNA (PMID 22079256)
- [potassium chromate(VI) co-treated with epigallocatechin gallate] results in decreased expression of GLIS3 mRNA (PMID 22079256)
- [potassium chromate(VI) co-treated with epigallocatechin gallate] results in decreased expression of GLMN mRNA (PMID 22079256)
- [potassium chromate(VI) co-treated with epigallocatechin gallate] results in decreased expression of GLRX2 mRNA (PMID 22079256)
- [potassium chromate(VI) co-treated with epigallocatechin gallate] results in decreased expression of GLS mRNA (PMID 22079256)
- [potassium chromate(VI) co-treated with epigallocatechin gallate] results in decreased expression of GLT8D1 mRNA (PMID 22079256)
- [potassium chromate(VI) co-treated with epigallocatechin gallate] results in decreased expression of GMPR mRNA (PMID 22079256)
- [potassium chromate(VI) co-treated with epigallocatechin gallate] results in decreased expression of GNAI1 mRNA (PMID 22079256)
- [potassium chromate(VI) co-treated with epigallocatechin gallate] results in decreased expression of GNAQ mRNA (PMID 22079256)
- [potassium chromate(VI) co-treated with epigallocatechin gallate] results in decreased expression of GNE mRNA (PMID 22079256)
- [potassium chromate(VI) co-treated with epigallocatechin gallate] results in increased expression of GNL3 mRNA (PMID 22079256)
- [potassium chromate(VI) co-treated with epigallocatechin gallate] results in decreased expression of GNPTAB mRNA (PMID 22079256)
- [potassium chromate(VI) co-treated with epigallocatechin gallate] results in increased expression of GNRH1 mRNA (PMID 22079256)
- [potassium chromate(VI) co-treated with epigallocatechin gallate] results in decreased expression of GOLGA1 mRNA (PMID 22079256)
- [potassium chromate(VI) co-treated with epigallocatechin gallate] results in decreased expression of GOLIM4 mRNA (PMID 22079256)
- [potassium chromate(VI) co-treated with epigallocatechin gallate] results in increased expression of GPATCH4 mRNA (PMID 22079256)
- [potassium chromate(VI) co-treated with epigallocatechin gallate] results in decreased expression of GPHN mRNA (PMID 22079256)
- [potassium chromate(VI) co-treated with epigallocatechin gallate] results in decreased expression of GPR160 mRNA (PMID 22079256)
- [potassium chromate(VI) co-treated with epigallocatechin gallate] results in decreased expression of GPR180 mRNA (PMID 22079256)
- [potassium chromate(VI) co-treated with epigallocatechin gallate] results in increased expression of GPR21 mRNA (PMID 22079256)
- [potassium chromate(VI) co-treated with epigallocatechin gallate] results in decreased expression of GPR39 mRNA (PMID 22079256)
- [potassium chromate(VI) co-treated with epigallocatechin gallate] results in decreased expression of GPR87 mRNA (PMID 22079256)
- [potassium chromate(VI) co-treated with epigallocatechin gallate] results in decreased expression of GPRC5B mRNA (PMID 22079256)
- [potassium chromate(VI) co-treated with epigallocatechin gallate] results in decreased expression of GPSM2 mRNA (PMID 22079256)
- [potassium chromate(VI) co-treated with epigallocatechin gallate] results in decreased expression of GRAMD1B mRNA (PMID 22079256)
- [potassium chromate(VI) co-treated with epigallocatechin gallate] results in decreased expression of GRAMD2B mRNA (PMID 22079256)
- [potassium chromate(VI) co-treated with epigallocatechin gallate] results in decreased expression of GREB1L mRNA (PMID 22079256)
- [potassium chromate(VI) co-treated with epigallocatechin gallate] results in decreased expression of GRK3 mRNA (PMID 22079256)
- [potassium chromate(VI) co-treated with epigallocatechin gallate] results in decreased expression of GSAP mRNA (PMID 22079256)
- [potassium chromate(VI) co-treated with epigallocatechin gallate] results in decreased expression of GSDME mRNA (PMID 22079256)
- [potassium chromate(VI) co-treated with epigallocatechin gallate] results in decreased expression of GSK3B mRNA (PMID 22079256)
- [potassium chromate(VI) co-treated with epigallocatechin gallate] results in decreased expression of GSTA4 mRNA (PMID 22079256)
- [potassium chromate(VI) co-treated with epigallocatechin gallate] results in decreased expression of GTF2H5 mRNA (PMID 22079256)
- [potassium chromate(VI) co-treated with epigallocatechin gallate] results in decreased expression of GTF2IRD1 mRNA (PMID 22079256)
- [potassium chromate(VI) co-treated with epigallocatechin gallate] results in decreased expression of GTF3C2 mRNA (PMID 22079256)
- [potassium chromate(VI) co-treated with epigallocatechin gallate] results in increased expression of GTF3C4 mRNA (PMID 22079256)
- [potassium chromate(VI) co-treated with epigallocatechin gallate] results in decreased expression of GTPBP2 mRNA (PMID 22079256)
- [potassium chromate(VI) co-treated with epigallocatechin gallate] results in increased expression of GUSB mRNA (PMID 22079256)
- [potassium chromate(VI) co-treated with epigallocatechin gallate] results in decreased expression of H1-0 mRNA (PMID 22079256)
- [potassium chromate(VI) co-treated with epigallocatechin gallate] results in decreased expression of H1-1 mRNA (PMID 22079256)
- [potassium chromate(VI) co-treated with epigallocatechin gallate] results in decreased expression of H1-2 mRNA (PMID 22079256)
- [potassium chromate(VI) co-treated with epigallocatechin gallate] results in decreased expression of H1-3 mRNA (PMID 22079256)
- [potassium chromate(VI) co-treated with epigallocatechin gallate] results in decreased expression of H1-5 mRNA (PMID 22079256)
- [potassium chromate(VI) co-treated with epigallocatechin gallate] results in decreased expression of H2AC21 mRNA (PMID 22079256)
- [potassium chromate(VI) co-treated with epigallocatechin gallate] results in decreased expression of H2AC6 mRNA (PMID 22079256)
- [potassium chromate(VI) co-treated with epigallocatechin gallate] results in decreased expression of H2BC14 mRNA (PMID 22079256)
- [potassium chromate(VI) co-treated with epigallocatechin gallate] results in decreased expression of H2BC9 mRNA (PMID 22079256)
- [potassium chromate(VI) co-treated with epigallocatechin gallate] results in decreased expression of HACD4 mRNA (PMID 22079256)
- [potassium chromate(VI) co-treated with epigallocatechin gallate] results in increased expression of HAPLN3 mRNA (PMID 22079256)
- [potassium chromate(VI) co-treated with epigallocatechin gallate] results in increased expression of HAPSTR1 mRNA (PMID 22079256)
- [potassium chromate(VI) co-treated with epigallocatechin gallate] results in decreased expression of HAUS1 mRNA (PMID 22079256)
- [potassium chromate(VI) co-treated with epigallocatechin gallate] results in increased expression of HBEGF mRNA (PMID 22079256)
- [potassium chromate(VI) co-treated with epigallocatechin gallate] results in decreased expression of HDAC8 mRNA (PMID 22079256)
- [potassium chromate(VI) co-treated with epigallocatechin gallate] results in decreased expression of HEATR3 mRNA (PMID 22079256)
- [potassium chromate(VI) co-treated with epigallocatechin gallate] results in decreased expression of HEATR5A mRNA (PMID 22079256)
- [potassium chromate(VI) co-treated with epigallocatechin gallate] results in decreased expression of HEATR5B mRNA (PMID 22079256)
- [potassium chromate(VI) co-treated with epigallocatechin gallate] results in decreased expression of HEATR6 mRNA (PMID 22079256)
- [potassium chromate(VI) co-treated with epigallocatechin gallate] results in increased expression of HECA mRNA (PMID 22079256)
- [potassium chromate(VI) co-treated with epigallocatechin gallate] results in decreased expression of HEG1 mRNA (PMID 22079256)
